andilesin C (cpd33280) in ModelSEED biochemistry

formula C25H32O5, charge 0, mass 412.525; SMILES CC1(C)OC(=O)C=C[C@@]2(C)[C@H]1CC[C@@]13C[C@@]4(C)C[C@@H]5C(=O)OC[C@]51[C@@](C)(C[C@@H]23)C4=O; InChIKey UOLOMGXHYRADOZ-HMAPIXHDSA-N

MetaCyc CPD-17342

Formed in:
- Donor-H2 + andilesin B <=> Acceptor + andilesin C (rxn40569, EC 1.1.99.-)
Consumed in:
- O2 + 2-Oxoglutarate + andilesin C => H2O + CO2 + Succinate + anditomin (rxn48447)